Olfr1441 (MGI:MGI:3031275)
Organism: Mus musculus
Type: Gene Ontology causal activity model

Annotated activities:
- Or5a3 acts causally upstream of or within sensory perception of smell [PMID 14611657]
- Or5a3 acts causally upstream of or within G protein-coupled receptor signaling pathway [PMID 14611657]
- Or5a3 has olfactory receptor activity [PMID 14611657]
Other statements:
- Or5a3 (located in membrane) [PMID 14611657]